Text mining of the figure suggests these Homo sapiens genes: FASN, ACLY, ACSS2

Caption: Glycolysis converts glucose to pyruvate and lactate, providing pyruvate for the TCA cycle. In the mitochondria, pyruvate is converted to acetyl-CoA and enters the TCA cycle by combining with OAA to form citrate. Citrate export out of the mitochondria maintains the cytosolic acetyl-CoA pool needed for lipid synthesis and protein modifications. While providing reducing equivalents for OXPHOS and ATP production, the TCA cycle generates substrates for the biosynthesis of proteins, nucleotides, and lipids. Although glucose and fatty acid breakdown support mitochondrial acetyl-CoA production in adipocytes, carbon from amino acid sources also maintains the TCA cycle. Glutamine can serve as an anaplerotic substrate for the TCA cycle, providing a-KG and allowing preservation of the cycle in conditions of mitochondrial stress. BCAAs also represent anaplerotic sources in adipocytes, providing acetyl-CoA and succinyl-CoA to the TCA cycle. In Acly+/+ adipocytes, glucose is the primary contributor to the cytosolic acetyl-CoA pool. However, adipocyte-specific deletion of ACLY reveals a compensatory pathway that requires ACSS2 to maintain the cytosolic acetyl-CoA pool. ACSS2 converts acetate derived from the gut microbiota or re-capture from the epigenome into acetyl-CoA for lipogenesis and protein modifications, including histone acetylation. Other short-chain fatty acids produced by gut microbiota promote histone acetylation by inhibiting histone deacetylases.
Paper: Acetyl-CoA and metabolite fluxes regulate white adipose tissue expansion. Jessica B. Felix, et al. Trends Endocrinol Metab. ;32(5):320-332. PMC8035226, F2
Pathway figure: Metabolism of multiple substrates supports acetyl-CoA production in the fat cell
